Reaction: alpha-D-galactose 1-phosphate (MNXM1364213) [side 1] = alpha-D-galactose 1-phosphate (MNXM1364213) [side 2]
Mass and charge balanced. Transport between compartments.

The same reaction in each source database:
- BiGG: Alpha-D-Galactose 1-phosphate [model boundary] = Alpha-D-Galactose 1-phosphate [extracellular]
- BiGG: Alpha-D-Galactose 1-phosphate [periplasm] = Alpha-D-Galactose 1-phosphate [extracellular]
- ModelSEED: D-Galactose 1-phosphate [inside] = D-Galactose 1-phosphate [outside]

Names: Alpha-D-Galactose 1-phosphate exchange; D-galactose 1-phosphate transport via diffusion (extracellular to periplasm); D-galactose 1-phosphate transport via diffusion; GAL1Ptex

Source identifiers: BiGG EX_gal1p_e, BiGG GAL1Ptex, ModelSEED rxn08572
MetaNetX MNXR192663
